Organism: Homo sapiens
Source: UniProt family, family

Members (4):
- CHL1, L1CAM, NFASC, NRCAM

Category: Immunoglobulin superfamily, L1/neurofascin/NgCAM